Enzyme: SETD5
Organism: Homo sapiens
Modification: methylation
Protein name: Histone-lysine N-methyltransferase SETD5

Substrates and sites (the sources may list a subunit or partner of the modifying enzyme):
1. H3-3B: Lys37 [SIGNOR; PMID 31515109]
2. H3-4: Lys37 [SIGNOR; PMID 31515109]
3. H3C3: Lys37 [SIGNOR; PMID 31515109]